Rplp0 (MGI:MGI:1927636)
GO-CAM causal activity model. Organism: Mus musculus.

Annotated activities:
- Rplp0 acts causally upstream of or within cellular response to interleukin-4 [direct assay: PMID 9798653]
Other statements:
- Rplp0 (located in dendrite) [direct assay: PMID 22022532]